Organism: Saccharomyces cerevisiae S288C
EC: 6.2.1.3
Location: Cytoplasm. Mitochondrion.
General function: Involved in catalytic activity
Specific function: Esterification, concomitant with transport, of endogenous long-chain fatty acids into metabolically active CoA thioesters for subsequent degradation or incorporation into phospholipids. Preferentially acts on C9:0-C13:0 fatty acids although C7:0-C17:0 fatty acids are tolerated

Reactions
Palmitic acid + Adenosine triphosphate + Coenzyme A => Adenosine monophosphate + Pyrophosphate + Palmityl-CoA
capric acid + Adenosine triphosphate + Coenzyme A <=> Adenosine monophosphate + Pyrophosphate + decanoyl-CoA
lauric acid + Adenosine triphosphate + Coenzyme A <=> Adenosine monophosphate + Pyrophosphate + lauroyl-CoA
Adenosine triphosphate + Coenzyme A + Palmitic acid <=> Adenosine monophosphate + Pyrophosphate + Palmityl-CoA
Adenosine triphosphate + Coenzyme A + palmitoleic acid <=> Adenosine monophosphate + Pyrophosphate + hexadec-2-enoyl-CoA
Adenosine triphosphate + Caprylic acid + Coenzyme A <=> Adenosine monophosphate + Pyrophosphate + octanoyl-CoA

Pathways
Biosynthesis of unsaturated fatty acids (PW002403); Biosynthesis of unsaturated fatty acids (docosanoyl) (PW002408); Biosynthesis of unsaturated fatty acids (tetracosanoyl-CoA) (PW002404); Fatty acid metabolism (PW002460); Biosynthesis of unsaturated fatty acids (ec01040); Fatty acid metabolism (ec00071)

Metabolites
Coenzyme A; Palmitic acid; Adenosine monophosphate; Adenosine triphosphate; Pyrophosphate; Palmityl-CoA; hexadec-2-enoyl-CoA; palmitoyl-CoA; myristoyl-CoA; lauroyl-CoA; octanoyl-CoA; decanoyl-CoA; Caprylic acid; capric acid; lauric acid; myristic acid; Myristoleic acid; palmitoleic acid

Gene Ontology
Function: catalytic activity
Process: metabolic process

References
PMID 8027063, PMID 7988550, PMID 9169868, PMID 14562106, PMID 18407956

Protein: Long-chain-fatty-acid--CoA ligase 2 (FAA2, YER015W, UniProt P39518); also called Fatty acid activator 2, Long-chain acyl-CoA synthetase 2